bromoacetanilide
Cricetinae, Comparative Toxicogenomics Database, MeSH C056005

Bromoacetanilide results in decreased activity of protein:
- NAT1 (PMID 14714730)
